Automatic matches of the figure's words to Homo sapiens gene names (unchecked): TGFB1, TGFB2, TGFB3, EPHB2, MAPK1, MAPK3, CRK, MAPK14, AIMP2, GRAP2, AHSA1, POLDIP2, MAPK11, MAPK12, MAPK13, MAPK8, MAPK9, MAPK10, MAP1LC3B, BECN1, GTF2H1, SQSTM1, KHDRBS1, NUP62, DCTN4

Caption: This schematic depicts the mechanism by which UDCA suppresses autophagy through modulation of the TGFβ/MAPK signaling pathway, thereby sensitizing tumor cells to Doxorubicin (DOX) treatment
Paper: Enhancing DOX efficacy against NSCLC through UDCA-mediated modulation of the TGF-β/MAPK autophagy pathways. Ying Li, et al. Sci Rep. 2024;14(NA). PMC11544154, F7
Pathway figure: Enhancing DOX efficacy against NSCLC through UDCA-mediated modulation of the TGFB/MAPK autophagy pathways
